Regulon: BDP_2071 regulon
Species: Bifidobacterium longum NCC2705
Database: RegPrecise 3
Biological process: Carbohydrate metabolism
Regulator family: ROK
Regulator locus tag: BL1693
Regulog: BDP_2071 - Bifidobacteriaceae
Regulator type: Transcription factor
Size: 5 genes in 2 operons
Method: comparative genomics reconstruction; positions are relative to the first gene's start codon

Regulated operons:
Operon BDP_2070-BDP_2069-BDP_2068
  Site: TTGAGTTTGACAACTTAACTCAA at -113 (score 5.9)
  BDP_2070 (BL1694): ABC transporter, sugar-binding component
  BDP_2069 (BL1695): ABC transporter, ATP-binding component
  BDP_2068 (BL1696): ABC transporter, permease component
Operon BL1693-BDP_2072
  Site: TTGAGTTAAGTTGTCAAACTCAA at -161 (score 5.9)
  BL1693: Transcriptional regulator, ROK family
  BDP_2072 (BL1692): ABC transporter, ATP-binding protein
